CYP11A1 (Homo sapiens): relations recorded in Recon X
Pathway Commons derived these pairs by rule from the database's reactions. Any PMIDs belong to those reactions, and may not test the pair.

CYP11A1 catalyses a step that follows the step catalysed by STARD3 [PMID 12070139, 12370263, 12770731, 16232916].
CYP11A1 controls consumption of cholesterol [PMID 3024157, 9578606, 10888668, 11226075, 16054388, 16199348 and 2 more].
CYP11A1 controls production of 4-methylpentanal [PMID 16232916]; pregnenolone [PMID 11226075, 16054388, 16232916, 19900470].